Curated lipid reactions of one Mus musculus enzyme (SwissLipids):

1. ATP + Ceramide (d18:1(4E)) => H+ + ADP + Ceramide phosphate (d18:1(4E)) (RHEA:17930)
2. 1,2-di-(9Z-octadecenoyl)-sn-glycerol + ATP => 1,2-di-(9Z-octadecenoyl)-sn-glycero-3-phosphate + ADP + H+ (RHEA:40328)
3. ATP + 1-(9Z-octadecenoyl)-sn-glycerol => ADP + H+ + 1-(9Z-octadecenoyl)-sn-glycero-3-phosphate (RHEA:41080)
4. 1-(5Z,8Z,11Z,14Z-eicosatetraenoyl)-sn-glycerol + ATP => ADP + H+ + 1-(5Z,8Z,11Z,14Z-eicosatetraenoyl)-sn-glycero-3-phosphate (RHEA:43329)

This is Agk (Acylglycerol kinase, mitochondrial, Q9ESW4), Mus musculus.